Curated chemical-gene interactions, Comparative Toxicogenomics Database
Organism: Caenorhabditis elegans

Interactions in context:
- EGL-3 gene mutant form results in decreased susceptibility to [Aldicarb co-treated with the compound] (PMID 16049479)
- FER-1 gene mutant form results in decreased susceptibility to [Aldicarb co-treated with the compound] (PMID 16049479)
- FSHR-1 gene mutant form results in decreased susceptibility to [Aldicarb co-treated with the compound] (PMID 16049479)
- LET-60 gene mutant form results in decreased susceptibility to [Aldicarb co-treated with the compound] (PMID 16049479)
- OSM-9 gene mutant form results in decreased susceptibility to [Aldicarb co-treated with the compound] (PMID 16049479)
- PKC-1 gene mutant form results in decreased susceptibility to [Aldicarb co-treated with the compound] (PMID 16049479)
- PRK-2 gene mutant form results in decreased susceptibility to [Aldicarb co-treated with the compound] (PMID 16049479)
- RAB-3 gene mutant form results in decreased susceptibility to [Aldicarb co-treated with the compound] (PMID 16049479)
- RIC-4 gene mutant form results in decreased susceptibility to [Aldicarb co-treated with the compound] (PMID 16049479)
- SBT-1 gene mutant form results in decreased susceptibility to [Aldicarb co-treated with the compound] (PMID 16049479)
- SMG-1 gene mutant form results in decreased susceptibility to [Aldicarb co-treated with the compound] (PMID 16049479)
- SNB-1 gene mutant form results in decreased susceptibility to [Aldicarb co-treated with the compound] (PMID 16049479)
- SOS-1 gene mutant form results in decreased susceptibility to [Aldicarb co-treated with the compound] (PMID 16049479)
- UNC-10 gene mutant form results in decreased susceptibility to [Aldicarb co-treated with the compound] (PMID 16049479)
- UNC-115 gene mutant form results in decreased susceptibility to [Aldicarb co-treated with the compound] (PMID 16049479)
- UNC-31 gene mutant form results in decreased susceptibility to [Aldicarb co-treated with the compound] (PMID 16049479)

Compound: phorbol (MeSH C033085)
